Pathway figure: A pathway choice model for repair of a DNA DSB in Arabidopsis
Paper: Increasing frequencies of site-specific mutagenesis and gene targeting in Arabidopsis by manipulating DNA repair pathways. Yiping Qi, et al. Genome Res. 2013 Mar;23(3):547-554. PMC3589543, F7
Automatic matches of the figure's words to Homo sapiens gene names (unchecked): LIG4, SMC5, SMC6

Caption: A pathway choice model for repair of a DNA DSB in Arabidopsis. Four different pathways for repairing a DNA DSB in diploid Arabidopsis cells are depicted. The thick arrows and windows indicate dominant pathways (C-NHEJ and HR-sister chromatids as templates) in WT cells. Disruption of either of the major pathways (such as by knocking out KU70 or SMC6B in this study) will promote a pathway switch. Depending on the stage of the cell cycle, NHEJ pathways are dominant in the G1 phase, whereas HR pathways may be preferred in the S and G2 phases.
